AraR - Lactobacillaceae
Lactobacillaceae, RegPrecise 3

Biological process: Arabinose utilization
Effector: Arabinose
Regulator family: GntR/Others
Regulator type: Transcription factor
Regulation mode: repressor
Genomes: Leuconostoc mesenteroides subsp. mesenteroides ATCC 8293 (4 genes); Oenococcus oeni PSU-1 (1 genes); Lactobacillus plantarum WCFS1 (5 genes); Pediococcus pentosaceus ATCC 25745 (4 genes); Lactobacillus sakei subsp. sakei 23K (3 genes); Lactobacillus fermentum IFO 3956 (5 genes); Lactobacillus brevis ATCC 367 (4 genes); Lactobacillus reuteri JCM 1112 (4 genes)
Most common sites: TGACTTATACGGACAAATGT, TTATTTTTACAAAAAATTCA, AAATTCATACGTAAAACTAA, TGATTTATATGTACGAATGT, TAATTTGTGCTGATAAAACA, TGATTTATACGTATAAATAT

Regulated gene orthologs, most conserved first:
- araK (Ribulokinase (EC 2.7.1.16)): 8 of 8 genomes (LEUM_0854, OEOE_0227, lp_3556, PEPE_0163, LSA1859, LAF_1558, LVIS_1742, LAR_0468)
- araE (L-arabinose-proton symporter): 7 of 8 genomes (LEUM_0853, lp_3557, PEPE_0162, LSA1860, LAF_1555, LVIS_1743, LAR_0467)
- araD (L-ribulose-5-phosphate 4-epimerase (EC 5.1.3.4)): 7 of 8 genomes (LEUM_0855, lp_3555, PEPE_0164, LSA1857, LAF_1557, LVIS_1741, LAR_0469)
- araA (L-arabinose isomerase (EC 5.3.1.4)): 6 of 8 genomes (LEUM_0852, lp_3554, PEPE_0165, LAF_1554, LVIS_1740, LAR_0470)
- araR (Arabinoside utilization transcriptional repressor AraR, GntR family): 2 of 8 genomes (lp_3558, LAF_1556)
